CDP-diacylglycerol biosynthesis in Aliivibrio salmonicida (strain LFI1238) (Vibrio salmonicida (strain LFI1238))

Class: Phospholipid metabolism

Sub-pathway: CDP-diacylglycerol from sn-glycerol 3-phosphate
Step 1 of 3: Glycerol-3-phosphate acyltransferase, gene plsB (VSAL_I2894), UniProt B6ENU1, EC 2.3.1.15
  sn-glycerol 3-phosphate + an acyl-CoA = a 1-acyl-sn-glycero-3-phosphate + CoA [RHEA:15325]
  Location: Cell inner membrane; Peripheral membrane protein; Cytoplasmic side
  Evidence for the pathway: by sequence model
